Reaction: CDP-choline + Diacylglycerol (homo sapiens, C16:0, C18:0) cytosol = CMP + Phosphatidylcholine (homo sapiens, C16:0, C18:0) cytosol
Not balanced or not checked.
Compounds:
- CDP-choline (MNXM1103046; chebi:58779), C14H25N4O11P2, charge -1, SMILES C[N+](C)(C)CCOP(=O)([O-])OP(=O)([O-])OC[C@H]1O[C@@H](N2C=CC(N)=NC2=O)[C@H](O)[C@@H]1O
- Diacylglycerol (homo sapiens, C16:0, C18:0) cytosol (MNXM146143; biggM:dag_hs_16_0_18_0)
- CMP (MNXM1103302; chebi:60377), C9H12N3O8P, charge -2, SMILES NC1=NC(=O)N([C@@H]2O[C@H](COP(=O)([O-])[O-])[C@@H](O)[C@H]2O)C=C1
- Phosphatidylcholine (homo sapiens, C16:0, C18:0) cytosol (MNXM147593; biggM:pchol_hs_16_0_18_0)

The same reaction in each source database:
- BiGG: CMP C9H12N3O8P + H+ + Phosphatidylcholine (homo sapiens, C16:0, C18:0) cytosol = CDPcholine C14H25N4O11P2 + Diacylglycerol (homo sapiens, C16:0, C18:0) cytosol

Names: CEPTC 16 0 18 0

Source identifiers: BiGG CEPTC_16_0_18_0
MetaNetX MNXR96594
